Ortholog: cytochrome c oxidase subunit III
KEGG ortholog K02276
Symbol: coxC, ctaE
EC: 7.1.1.9

Pathways:
- Oxidative phosphorylation (map00190)
- Metabolic pathways (map01100)

Modules:
- Cytochrome c oxidase, prokaryotes (M00155)

Functional classification:
- Enzymes > 7. Translocases > 7.1  Catalysing the translocation of protons > 7.1.1  Linked to oxidoreductase reactions > 7.1.1.9  cytochrome-c oxidase

Genes in model organisms:
- Bacillus subtilis subsp. subtilis 168: ctaE
- Mycobacterium tuberculosis H37Rv: ctaE
- Pseudomonas aeruginosa PAO1: coIII
- Synechocystis sp. PCC 6803: ctaE

Cross-references:
- COG: COG1845
- GO: 0004129
- TC: 3.D.4.4 3.D.4.6

References:
- Schmetterer G et al. The coxBAC operon encodes a cytochrome c oxidase required for heterotrophic growth in the cyanobacterium Anabaena variabilis strain ATCC 29413. J Bacteriol 183:6429-34 (2001) doi:10.1128/JB.183.21.6429-6434.2001
